ACO1 (SGD:S000004295)
GO-CAM causal activity model. Organism: Saccharomyces cerevisiae S288C.

Annotated activities:
- ACO1 has aconitate hydratase activity [direct assay: PMID 1972545]
- ACO1 has double-stranded DNA binding [direct assay: PMID 17698960]
- ACO1 acts in tricarboxylic acid cycle [direct assay: PMID 1972545]
- ACO1 has single-stranded DNA binding [direct assay: PMID 17698960]
Other statements:
- ACO1 (located in cytosol) [direct assay: PMID 15975908]
- ACO1 (located in mitochondrial matrix) [direct assay: PMID 15692048]
- ACO1 (located in mitochondrial nucleoid) [direct assay: PMID 10869431]
- ACO1 (located in mitochondrion) [high throughput direct assay: PMID 24769239]